chloramine-T
Rattus norvegicus, Comparative Toxicogenomics Database, MeSH C016300

Chloramine-T results in increased expression of protein:
- Gpx1, Prdx1, Sod2 (PMID 24213014)

Chloramine-T affects the phosphorylation of protein:
- Nrgn (PMID 21241739)

Interactions in context:
- Dithiothreitol inhibits the reaction [chloramine-T affects the phosphorylation of NRGN protein] (PMID 21241739)
